Coumermycin (cpd03029) in ModelSEED biochemistry

formula C55H57N5O20, charge -2, mass 1107.0; SMILES CO[C@@H]1[C@@H](OC(=O)c2ccc(C)[nH]2)[C@@H](O)[C@H](Oc2ccc3c([O-])c(NC(=O)c4c[nH]c(C(=O)Nc5c([O-])c6ccc(O[C@@H]7OC(C)(C)[C@H](OC)[C@@H](OC(=O)c8ccc(C)[nH]8)[C@H]7O)c(C)c6oc5=O)c4C)c(=O)oc3c2C)OC1(C)C; InChIKey WTIJXIZOODAMJT-DHFGXMAYSA-L

Synonyms: Coumermycin A1; coumermycin A1

KEGG C05073; MetaCyc CPD-15504

Formed in:
- Coumermycin D + 2 5-Methyl-pyrrole-2-carboxyl-[pcp] <=> Coumermycin (rxn07166)
- Coumermycin D + 2 Pyrrole-2-carboxyl-[pcp] <=> Coumermycin (rxn39767)